phosphoglycerate mutase (2,3-diphosphoglycerate-dependent)
Rhea reaction RHEA:15901 (part 4 of 4)

Enzyme classification: EC 5.4.2.11, phosphoglycerate mutase (2,3-diphosphoglycerate-dependent); EC 5.4.2.12, phosphoglycerate mutase (2,3-diphosphoglycerate-independent)
Equation: (2R)-2-phosphoglycerate = (2R)-3-phosphoglycerate
Left side:
- (2R)-2-phosphoglycerate [2-phosphonato-D-glycerate(3−)]: CHEBI:58289; formula C3H4O7P, charge -3; SMILES O=C([O-])[C@@H](CO)OP(=O)([O-])[O-]
Right side:
- (2R)-3-phosphoglycerate [3-phosphonato-D-glycerate(3−)]: CHEBI:58272; formula C3H4O7P, charge -3; SMILES O=C([O-])[C@H](O)COP(=O)([O-])[O-]
Reaction SMILES (left to right): O=C([O-])[C@@H](CO)OP(=O)([O-])[O-]>>O=C([O-])[C@H](O)COP(=O)([O-])[O-]
Status: approved, chemically balanced.
Gene Ontology function: GO:0004619 phosphoglycerate mutase activity
Cross-references: Reactome R-HSA-71445.6; Reactome R-HSA-71654.6; EcoCyc 3PGAREARR-RXN; MetaCyc 3PGAREARR-RXN; KEGG R01518

- Salmonella schwarzengrund (strain CVM19633): gpmA, 2,3-bisphosphoglycerate-dependent phosphoglycerate mutase (B4TQR7; by sequence model); gpmB, Probable phosphoglycerate mutase GpmB (B4TU55; by sequence model)
- Salmonella typhi: gpmB, Probable phosphoglycerate mutase GpmB (Q8Z0T4; by sequence model); gpmI, 2,3-bisphosphoglycerate-independent phosphoglycerate mutase (Q8Z2F0; by sequence model); gpmA, 2,3-bisphosphoglycerate-dependent phosphoglycerate mutase (Q8Z8B2; by sequence model)
- Salmonella typhimurium (strain LT2 / SGSC1412 / ATCC 700720): gpmB, Probable phosphoglycerate mutase GpmB (Q8ZJU8; by sequence model); gpmI, 2,3-bisphosphoglycerate-independent phosphoglycerate mutase (Q8ZL56; by sequence model); gpmA, 2,3-bisphosphoglycerate-dependent phosphoglycerate mutase (Q8ZQS2; by sequence model)
- Schizosaccharomyces pombe (strain 972 / ATCC 24843) (Fission yeast): gpm1, Phosphoglycerate mutase (P36623)
- Serratia proteamaculans (strain 568): gpmB, Probable phosphoglycerate mutase GpmB (A8G9J4; by sequence model); gpmA, 2,3-bisphosphoglycerate-dependent phosphoglycerate mutase (A8GBA2; by sequence model); gpmI, 2,3-bisphosphoglycerate-independent phosphoglycerate mutase (A8GLC2; by sequence model)
- Shewanella amazonensis (strain ATCC BAA-1098 / SB2B): gpmI, 2,3-bisphosphoglycerate-independent phosphoglycerate mutase (A1S1L6; by sequence model)
- Shewanella baltica (strain OS155 / ATCC BAA-1091): gpmI, 2,3-bisphosphoglycerate-independent phosphoglycerate mutase (A3DAN0; by sequence model)
- Shewanella baltica (strain OS185): gpmI, 2,3-bisphosphoglycerate-independent phosphoglycerate mutase (A6WHC7; by sequence model)
- Shewanella baltica (strain OS195): gpmI, 2,3-bisphosphoglycerate-independent phosphoglycerate mutase (A9KUB8; by sequence model)
- Shewanella denitrificans (strain OS217 / ATCC BAA-1090 / DSM 15013): gpmI, 2,3-bisphosphoglycerate-independent phosphoglycerate mutase (Q12HV5; by sequence model)
- Shewanella frigidimarina (strain NCIMB 400): gpmI, 2,3-bisphosphoglycerate-independent phosphoglycerate mutase (Q07VW8; by sequence model)
- Shewanella halifaxensis (strain HAW-EB4): gpmI, 2,3-bisphosphoglycerate-independent phosphoglycerate mutase (B0TLE6; by sequence model)
- Shewanella loihica (strain ATCC BAA-1088 / PV-4): gpmI, 2,3-bisphosphoglycerate-independent phosphoglycerate mutase (A3QJM4; by sequence model)
- Shewanella oneidensis (strain ATCC 700550 / JCM 31522 / CIP 106686 / LMG 19005 / NCIMB 14063 / MR-1): gpmI, 2,3-bisphosphoglycerate-independent phosphoglycerate mutase (P59175; by sequence model)
- Shewanella pealeana (strain ATCC 700345 / ANG-SQ1): gpmI, 2,3-bisphosphoglycerate-independent phosphoglycerate mutase (A8HAE0; by sequence model)
- Shewanella putrefaciens (strain CN-32 / ATCC BAA-453): gpmI, 2,3-bisphosphoglycerate-independent phosphoglycerate mutase (A4Y1E3; by sequence model)
- Shewanella sediminis (strain HAW-EB3): gpmI, 2,3-bisphosphoglycerate-independent phosphoglycerate mutase (A8G1U9; by sequence model)
- Shewanella sp. (strain ANA-3): gpmI, 2,3-bisphosphoglycerate-independent phosphoglycerate mutase (A0KR77; by sequence model)
- Shewanella sp. (strain MR-4): gpmI, 2,3-bisphosphoglycerate-independent phosphoglycerate mutase (Q0HP91; by sequence model)
- Shewanella sp. (strain MR-7): gpmI, 2,3-bisphosphoglycerate-independent phosphoglycerate mutase (Q0I0Q6; by sequence model)
- Shewanella sp. (strain W3-18-1): gpmI, 2,3-bisphosphoglycerate-independent phosphoglycerate mutase (A1RQ95; by sequence model)
- Shigella boydii serotype 18 (strain CDC 3083-94 / BS512): gpmA, 2,3-bisphosphoglycerate-dependent phosphoglycerate mutase (B2TUY6; by sequence model); gpmB, Probable phosphoglycerate mutase GpmB (B2TZS8; by sequence model)
- Shigella boydii serotype 4 (strain Sb227): gpmB, Probable phosphoglycerate mutase GpmB (Q31SU3; by sequence model); gpmI, 2,3-bisphosphoglycerate-independent phosphoglycerate mutase (Q31V09; by sequence model); gpmA, 2,3-bisphosphoglycerate-dependent phosphoglycerate mutase (Q324G4; by sequence model)
- Shigella dysenteriae serotype 1 (strain Sd197): gpmB, Probable phosphoglycerate mutase GpmB (Q327K0; by sequence model); gpmI, 2,3-bisphosphoglycerate-independent phosphoglycerate mutase (Q329P2; by sequence model); gpmA, 2,3-bisphosphoglycerate-dependent phosphoglycerate mutase (Q32IH0; by sequence model)
- Shigella flexneri: gpmB, Probable phosphoglycerate mutase GpmB (P0A7A4; by sequence model); gpmI, 2,3-bisphosphoglycerate-independent phosphoglycerate mutase (P59176; by sequence model); gpmA, 2,3-bisphosphoglycerate-dependent phosphoglycerate mutase (P62710; by sequence model)
- Shigella flexneri serotype 5b (strain 8401): gpmB, Probable phosphoglycerate mutase GpmB (Q0SX17; by sequence model); gpmA, 2,3-bisphosphoglycerate-dependent phosphoglycerate mutase (Q0T6Y5; by sequence model)
- Shigella sonnei (strain Ss046): gpmB, Probable phosphoglycerate mutase GpmB (Q3YTZ9; by sequence model); gpmI, 2,3-bisphosphoglycerate-independent phosphoglycerate mutase (Q3YVX7; by sequence model); gpmA, 2,3-bisphosphoglycerate-dependent phosphoglycerate mutase (Q3Z455; by sequence model)
- Shouchella clausii (strain KSM-K16) (Alkalihalobacillus clausii): gpmI, 2,3-bisphosphoglycerate-independent phosphoglycerate mutase (Q5WDK8; by sequence model)
- Sinorhizobium fredii (strain NBRC 101917 / NGR234): gpmA, 2,3-bisphosphoglycerate-dependent phosphoglycerate mutase (C3MBY8; by sequence model)
- Sinorhizobium medicae (strain WSM419) (Ensifer medicae): gpmA, 2,3-bisphosphoglycerate-dependent phosphoglycerate mutase (A6UEW3; by sequence model)
- Sodalis glossinidius (strain morsitans): gpmA, 2,3-bisphosphoglycerate-dependent phosphoglycerate mutase (Q2NUK6; by sequence model)
- Solibacter usitatus (strain Ellin6076): gpmA, 2,3-bisphosphoglycerate-dependent phosphoglycerate mutase (Q01YD0; by sequence model)
- Solidesulfovibrio magneticus (strain ATCC 700980 / DSM 13731 / RS-1) (Desulfovibrio magneticus): gpmA, 2,3-bisphosphoglycerate-dependent phosphoglycerate mutase (C4XIQ5; by sequence model)
- Sphingopyxis alaskensis (strain DSM 13593 / LMG 18877 / RB2256) (Sphingomonas alaskensis): gpmA, 2,3-bisphosphoglycerate-dependent phosphoglycerate mutase (Q1GP88; by sequence model)
- Staphylococcus aureus (strain COL): gpmA, 2,3-bisphosphoglycerate-dependent phosphoglycerate mutase (Q5HDD9; by sequence model); gpmI, 2,3-bisphosphoglycerate-independent phosphoglycerate mutase (Q5HHP2; by sequence model)
- Staphylococcus aureus (strain JH1): gpmA, 2,3-bisphosphoglycerate-dependent phosphoglycerate mutase (A6U4E6; by sequence model)
- Staphylococcus aureus (strain JH9): gpmA, 2,3-bisphosphoglycerate-dependent phosphoglycerate mutase (A5IVJ6; by sequence model)
- Staphylococcus aureus (strain MRSA252): gpmA, 2,3-bisphosphoglycerate-dependent phosphoglycerate mutase (Q6GE17; by sequence model); gpmI, 2,3-bisphosphoglycerate-independent phosphoglycerate mutase (Q6GIL5; by sequence model)
- Staphylococcus aureus (strain MSSA476): gpmA, 2,3-bisphosphoglycerate-dependent phosphoglycerate mutase (Q6G6Q5; by sequence model); gpmI, 2,3-bisphosphoglycerate-independent phosphoglycerate mutase (Q6GB55; by sequence model)
- Staphylococcus aureus (strain MW2): gpmA, 2,3-bisphosphoglycerate-dependent phosphoglycerate mutase (P65709; by sequence model); gpmI, 2,3-bisphosphoglycerate-independent phosphoglycerate mutase (Q8NXL5; by sequence model)
- Staphylococcus aureus (strain Mu3 / ATCC 700698): gpmA, 2,3-bisphosphoglycerate-dependent phosphoglycerate mutase (A7X656; by sequence model)
- Staphylococcus aureus (strain Mu50 / ATCC 700699): gpmI, 2,3-bisphosphoglycerate-independent phosphoglycerate mutase (P64269; by sequence model); gpmA, 2,3-bisphosphoglycerate-dependent phosphoglycerate mutase (P65708; by sequence model)
- Staphylococcus aureus (strain N315): gpmI, 2,3-bisphosphoglycerate-independent phosphoglycerate mutase (P64270; by sequence model); gpmA, 2,3-bisphosphoglycerate-dependent phosphoglycerate mutase (P99153; by sequence model)
- Staphylococcus aureus (strain NCTC 8325 / PS 47): gpmA, 2,3-bisphosphoglycerate-dependent phosphoglycerate mutase (Q2FVK8; by sequence model)
- Staphylococcus aureus (strain Newman): gpmA, 2,3-bisphosphoglycerate-dependent phosphoglycerate mutase (A6QJQ5; by sequence model)
- Staphylococcus aureus (strain USA300 / TCH1516): gpmA, 2,3-bisphosphoglycerate-dependent phosphoglycerate mutase (A8YYG4; by sequence model)
- Staphylococcus aureus (strain USA300): gpmA, 2,3-bisphosphoglycerate-dependent phosphoglycerate mutase (Q2FE81; by sequence model)
- Staphylococcus aureus (strain bovine RF122 / ET3-1): gpmA, 2,3-bisphosphoglycerate-dependent phosphoglycerate mutase (Q2YVZ6; by sequence model)
- Staphylococcus carnosus (strain TM300): gpmA, 2,3-bisphosphoglycerate-dependent phosphoglycerate mutase (B9DL85; by sequence model)
- Staphylococcus epidermidis (strain ATCC 12228 / FDA PCI 1200): gpmA, 2,3-bisphosphoglycerate-dependent phosphoglycerate mutase (Q8CN61; by sequence model); gpmI, 2,3-bisphosphoglycerate-independent phosphoglycerate mutase (Q8CPY4; by sequence model)
- Staphylococcus epidermidis (strain ATCC 35984 / DSM 28319 / BCRC 17069 / CCUG 31568 / BM 3577 / RP62A): gpmA, 2,3-bisphosphoglycerate-dependent phosphoglycerate mutase (Q5HLI0; by sequence model); gpmI, 2,3-bisphosphoglycerate-independent phosphoglycerate mutase (Q5HQV1; by sequence model)
- Staphylococcus haemolyticus (strain JCSC1435): gpmI, 2,3-bisphosphoglycerate-independent phosphoglycerate mutase (Q4L4K6; by sequence model); gpmA, 2,3-bisphosphoglycerate-dependent phosphoglycerate mutase (Q4L8T0; by sequence model)
- Staphylococcus saprophyticus subsp. saprophyticus (strain ATCC 15305 / DSM 20229 / NCIMB 8711 / NCTC 7292 / S-41): gpmI, 2,3-bisphosphoglycerate-independent phosphoglycerate mutase (Q49W02; by sequence model); gpmA, 2,3-bisphosphoglycerate-dependent phosphoglycerate mutase (Q49ZZ2; by sequence model)
- Stenotrophomonas maltophilia (strain K279a): gpmA, 2,3-bisphosphoglycerate-dependent phosphoglycerate mutase (B2FHH6; by sequence model)
- Stenotrophomonas maltophilia (strain R551-3): gpmA, 2,3-bisphosphoglycerate-dependent phosphoglycerate mutase (B4SPL6; by sequence model)
- Streptococcus agalactiae serotype III (strain NEM316): gpmA, 2,3-bisphosphoglycerate-dependent phosphoglycerate mutase (Q8E643; by sequence model)
- Streptococcus agalactiae serotype Ia (strain ATCC 27591 / A909 / CDC SS700): gpmA, 2,3-bisphosphoglycerate-dependent phosphoglycerate mutase (Q3K1U2; by sequence model)
- Streptococcus agalactiae serotype V (strain ATCC BAA-611 / 2603 V/R): gpmA, 2,3-bisphosphoglycerate-dependent phosphoglycerate mutase (Q8E0G9; by sequence model)
- Streptococcus equi subsp. equi (strain 4047): gpmA, 2,3-bisphosphoglycerate-dependent phosphoglycerate mutase (C0M8R8; by sequence model)
- Streptococcus equi subsp. zooepidemicus (strain H70): gpmA, 2,3-bisphosphoglycerate-dependent phosphoglycerate mutase (C0MCW5; by sequence model)
- Streptococcus equi subsp. zooepidemicus (strain MGCS10565): gpmA, 2,3-bisphosphoglycerate-dependent phosphoglycerate mutase (B4U1Y5; by sequence model)
- Streptococcus gordonii (strain Challis / ATCC 35105 / BCRC 15272 / CH1 / DL1 / V288): gpmA, 2,3-bisphosphoglycerate-dependent phosphoglycerate mutase (A8AW46; by sequence model)
- Streptococcus mutans serotype c (strain ATCC 700610 / UA159): gpmA, 2,3-bisphosphoglycerate-dependent phosphoglycerate mutase (P59161; by sequence model)
- Streptococcus pneumoniae (strain 70585): gpmA, 2,3-bisphosphoglycerate-dependent phosphoglycerate mutase (C1C8P5; by sequence model)
- Streptococcus pneumoniae (strain ATCC 700669 / Spain 23F-1): gpmA, 2,3-bisphosphoglycerate-dependent phosphoglycerate mutase (B8ZM52; by sequence model)
- Streptococcus pneumoniae (strain ATCC BAA-255 / R6): gpmA, 2,3-bisphosphoglycerate-dependent phosphoglycerate mutase (P0A3Y4; by sequence model)
- Streptococcus pneumoniae (strain CGSP14): gpmA, 2,3-bisphosphoglycerate-dependent phosphoglycerate mutase (B2IRR1; by sequence model)
- Streptococcus pneumoniae (strain Hungary19A-6): gpmA, 2,3-bisphosphoglycerate-dependent phosphoglycerate mutase (B1I720; by sequence model)
- Streptococcus pneumoniae (strain JJA): gpmA, 2,3-bisphosphoglycerate-dependent phosphoglycerate mutase (C1CFM7; by sequence model)
- Streptococcus pneumoniae (strain P1031): gpmA, 2,3-bisphosphoglycerate-dependent phosphoglycerate mutase (C1CLZ5; by sequence model)
- Streptococcus pneumoniae (strain Taiwan19F-14): gpmA, 2,3-bisphosphoglycerate-dependent phosphoglycerate mutase (C1CSS1; by sequence model)
- Streptococcus pneumoniae serotype 19F (strain G54): gpmA, 2,3-bisphosphoglycerate-dependent phosphoglycerate mutase (B5E706; by sequence model)
- Streptococcus pneumoniae serotype 2 (strain D39 / NCTC 7466): gpmA, 2,3-bisphosphoglycerate-dependent phosphoglycerate mutase (Q04JB4; by sequence model)
- Streptococcus pneumoniae serotype 4 (strain ATCC BAA-334 / TIGR4): gpmA, 2,3-bisphosphoglycerate-dependent phosphoglycerate mutase (P0A3Y3; by sequence model)
- Streptococcus pyogenes serotype M1: gpmA, 2,3-bisphosphoglycerate-dependent phosphoglycerate mutase (Q99Z29; by sequence model)
- Streptococcus pyogenes serotype M12 (strain MGAS2096): gpmA, 2,3-bisphosphoglycerate-dependent phosphoglycerate mutase (Q1JAX0; by sequence model)
- Streptococcus pyogenes serotype M12 (strain MGAS9429): gpmA, 2,3-bisphosphoglycerate-dependent phosphoglycerate mutase (Q1JL20; by sequence model)
- Streptococcus pyogenes serotype M18 (strain MGAS8232): gpmA, 2,3-bisphosphoglycerate-dependent phosphoglycerate mutase (P65711; by sequence model)
- Streptococcus pyogenes serotype M2 (strain MGAS10270): gpmA, 2,3-bisphosphoglycerate-dependent phosphoglycerate mutase (Q1JG44; by sequence model)
- Streptococcus pyogenes serotype M28 (strain MGAS6180): gpmA, 2,3-bisphosphoglycerate-dependent phosphoglycerate mutase (Q48SP2; by sequence model)
- Streptococcus pyogenes serotype M3 (strain ATCC BAA-595 / MGAS315): gpmA, 2,3-bisphosphoglycerate-dependent phosphoglycerate mutase (P0DD06; by sequence model)
- Streptococcus pyogenes serotype M3 (strain SSI-1): gpmA, 2,3-bisphosphoglycerate-dependent phosphoglycerate mutase (P0DD07; by sequence model)
- Streptococcus pyogenes serotype M4 (strain MGAS10750): gpmA, 2,3-bisphosphoglycerate-dependent phosphoglycerate mutase (Q1J5W1; by sequence model)
- Streptococcus pyogenes serotype M49 (strain NZ131): gpmA, 2,3-bisphosphoglycerate-dependent phosphoglycerate mutase (B5XM69; by sequence model)
- Streptococcus pyogenes serotype M5 (strain Manfredo): gpmA, 2,3-bisphosphoglycerate-dependent phosphoglycerate mutase (A2RDV4; by sequence model)
- Streptococcus pyogenes serotype M6 (strain ATCC BAA-946 / MGAS10394): gpmA, 2,3-bisphosphoglycerate-dependent phosphoglycerate mutase (Q5XB88; by sequence model)
- Streptococcus sanguinis (strain SK36): gpmA, 2,3-bisphosphoglycerate-dependent phosphoglycerate mutase (A3CLS0; by sequence model)
- Streptococcus suis (strain 98HAH33): gpmA, 2,3-bisphosphoglycerate-dependent phosphoglycerate mutase (A4W369; by sequence model)
- Streptococcus thermophilus (strain ATCC BAA-250 / LMG 18311): gpmA, 2,3-bisphosphoglycerate-dependent phosphoglycerate mutase (Q8VVB5; by sequence model)
- Streptococcus thermophilus (strain ATCC BAA-491 / LMD-9): gpmA, 2,3-bisphosphoglycerate-dependent phosphoglycerate mutase (Q03KA9; by sequence model)
- Streptococcus thermophilus (strain CNRZ 1066): gpmA, 2,3-bisphosphoglycerate-dependent phosphoglycerate mutase (Q5LZF1; by sequence model)
- Streptococcus uberis (strain ATCC BAA-854 / 0140J): gpmA, 2,3-bisphosphoglycerate-dependent phosphoglycerate mutase (B9DUS6; by sequence model)
- Streptomyces avermitilis (strain ATCC 31267 / DSM 46492 / JCM 5070 / NBRC 14893 / NCIMB 12804 / NRRL 8165 / MA-4680): gpmA, 2,3-bisphosphoglycerate-dependent phosphoglycerate mutase (Q82GB8; by sequence model)
- Streptomyces coelicolor (strain ATCC BAA-471 / A3(2) / M145): gpmA, 2,3-bisphosphoglycerate-dependent phosphoglycerate mutase (P33158; by sequence model); gpmI, 2,3-bisphosphoglycerate-independent phosphoglycerate mutase (Q9L214; by sequence model)
- Streptomyces griseus subsp. griseus (strain JCM 4626 / CBS 651.72 / NBRC 13350 / KCC S-0626 / ISP 5235): gpmA, 2,3-bisphosphoglycerate-dependent phosphoglycerate mutase (B1VS80; by sequence model)
- Sulfolobus acidocaldarius (strain ATCC 33909 / DSM 639 / JCM 8929 / NBRC 15157 / NCIMB 11770): apgM, 2,3-bisphosphoglycerate-independent phosphoglycerate mutase (Q4JAH5; by sequence model)
- Sulfurimonas denitrificans (strain ATCC 33889 / DSM 1251) (Thiomicrospira denitrificans (strain ATCC 33889 / DSM 1251)): gpmI, 2,3-bisphosphoglycerate-independent phosphoglycerate mutase (Q30Q40; by sequence model)
- Sulfurisphaera tokodaii (strain DSM 16993 / JCM 10545 / NBRC 100140 / 7) (Sulfolobus tokodaii): apgM, 2,3-bisphosphoglycerate-independent phosphoglycerate mutase (Q975P3; by sequence model)
- Symbiobacterium thermophilum (strain DSM 24528 / JCM 14929 / IAM 14863 / T): gpmI, 2,3-bisphosphoglycerate-independent phosphoglycerate mutase (Q67SW0; by sequence model)
- Synechococcus elongatus (strain ATCC 33912 / PCC 7942 / FACHB-805) (Anacystis nidulans R2): gpmI, 2,3-bisphosphoglycerate-independent phosphoglycerate mutase (Q31R18; by sequence model)
- Synechococcus sp. (strain ATCC 27144 / PCC 6301 / SAUG 1402/1) (Anacystis nidulans): gpmI, 2,3-bisphosphoglycerate-independent phosphoglycerate mutase (Q5N381; by sequence model)
- Synechococcus sp. (strain JA-2-3B'a(2-13)) (Cyanobacteria bacterium Yellowstone B-Prime): gpmI, 2,3-bisphosphoglycerate-independent phosphoglycerate mutase (Q2JIE9; by sequence model)
- Synechococcus sp. (strain JA-3-3Ab) (Cyanobacteria bacterium Yellowstone A-Prime): gpmI, 2,3-bisphosphoglycerate-independent phosphoglycerate mutase (Q2JSV1; by sequence model)
- Synechocystis sp. (strain ATCC 27184 / PCC 6803 / Kazusa): gpmI, 2,3-bisphosphoglycerate-independent phosphoglycerate mutase (P74507; by sequence model)
- Syntrophotalea carbinolica (strain DSM 2380 / NBRC 103641 / GraBd1) (Pelobacter carbinolicus): gpmI, 2,3-bisphosphoglycerate-independent phosphoglycerate mutase (Q3A1E5; by sequence model)
- Teredinibacter turnerae (strain ATCC 39867 / T7901): gpmA, 2,3-bisphosphoglycerate-dependent phosphoglycerate mutase (C5BJ25; by sequence model)
- Thermoanaerobacter pseudethanolicus (strain ATCC 33223 / 39E) (Clostridium thermohydrosulfuricum): gpmA, 2,3-bisphosphoglycerate-dependent phosphoglycerate mutase (B0KBW9; by sequence model)
- Thermoanaerobacter sp. (strain X514): gpmA, 2,3-bisphosphoglycerate-dependent phosphoglycerate mutase (B0K4E2; by sequence model)
- Thermobifida fusca (strain YX): gpmA, 2,3-bisphosphoglycerate-dependent phosphoglycerate mutase (Q47KS8; by sequence model)
- Thermococcus gammatolerans (strain DSM 15229 / JCM 11827 / EJ3): apgM, 2,3-bisphosphoglycerate-independent phosphoglycerate mutase (C5A4S1; by sequence model)
- Thermococcus kodakarensis (strain ATCC BAA-918 / JCM 12380 / KOD1) (Pyrococcus kodakaraensis (strain KOD1)): apgM, 2,3-bisphosphoglycerate-independent phosphoglycerate mutase (Q5JI21; by sequence model)
- Thermomicrobium roseum (strain ATCC 27502 / DSM 5159 / P-2): gpmI, 2,3-bisphosphoglycerate-independent phosphoglycerate mutase (B9KYT9; by sequence model)
- Thermoplasma acidophilum (strain ATCC 25905 / DSM 1728 / JCM 9062 / NBRC 15155 / AMRC-C165): Ta1347, 2,3-bisphosphoglycerate-dependent phosphoglycerate mutase (Q9HIJ2); apgM, 2,3-bisphosphoglycerate-independent phosphoglycerate mutase (Q9HL27; by sequence model)
- Thermoplasma volcanium (strain ATCC 51530 / DSM 4299 / JCM 9571 / NBRC 15438 / GSS1): apgM, 2,3-bisphosphoglycerate-independent phosphoglycerate mutase (Q979H8; by sequence model)
- Thermosipho africanus (strain TCF52B): apgM, Probable 2,3-bisphosphoglycerate-independent phosphoglycerate mutase (B7IDT4; by sequence model)
- Thermosipho melanesiensis (strain DSM 12029 / CIP 104789 / BI429): apgM, Probable 2,3-bisphosphoglycerate-independent phosphoglycerate mutase (A6LMV5; by sequence model)
- Thermosynechococcus vestitus (strain NIES-2133 / IAM M-273 / BP-1): gpmI, 2,3-bisphosphoglycerate-independent phosphoglycerate mutase (P59177; by sequence model)
- Thermotoga maritima (strain ATCC 43589 / DSM 3109 / JCM 10099 / NBRC 100826 / MSB8): apgM, Probable 2,3-bisphosphoglycerate-independent phosphoglycerate mutase (Q9X295; by sequence model)
- Thermotoga neapolitana (strain ATCC 49049 / DSM 4359 / NBRC 107923 / NS-E): apgM, Probable 2,3-bisphosphoglycerate-independent phosphoglycerate mutase (B9K857; by sequence model)
- Thermotoga petrophila (strain ATCC BAA-488 / DSM 13995 / JCM 10881 / RKU-1): apgM, Probable 2,3-bisphosphoglycerate-independent phosphoglycerate mutase (A5ILK6; by sequence model)
- Thermotoga sp. (strain RQ2): apgM, Probable 2,3-bisphosphoglycerate-independent phosphoglycerate mutase (B1LAP9; by sequence model)
- Thermus thermophilus (strain ATCC 27634 / DSM 579 / HB8): apgM, Probable 2,3-bisphosphoglycerate-independent phosphoglycerate mutase (Q5SM27; by sequence model)
- Thermus thermophilus (strain ATCC BAA-163 / DSM 7039 / HB27): apgM, Probable 2,3-bisphosphoglycerate-independent phosphoglycerate mutase (Q72GG0; by sequence model)
- Thiobacillus denitrificans (strain ATCC 25259 / T1): gpmI, 2,3-bisphosphoglycerate-independent phosphoglycerate mutase (Q3SGA3; by sequence model)
- Tomato big bud phytoplasma: gpmI, 2,3-bisphosphoglycerate-independent phosphoglycerate mutase (Q8L2S1; by similarity)
- Treponema denticola (strain ATCC 35405 / DSM 14222 / CIP 103919 / JCM 8153 / KCTC 15104): gpmA, 2,3-bisphosphoglycerate-dependent phosphoglycerate mutase (Q73M14; by sequence model)
- Treponema pallidum (strain DSM 117211 / Nichols): gpmA, 2,3-bisphosphoglycerate-dependent phosphoglycerate mutase (P96121; by sequence model)
- Treponema pallidum subsp. pallidum (strain SS14): gpmA, 2,3-bisphosphoglycerate-dependent phosphoglycerate mutase (B2S2B5; by sequence model)
- Trichodesmium erythraeum (strain IMS101): gpmI, 2,3-bisphosphoglycerate-independent phosphoglycerate mutase (Q117D6; by sequence model)
- Trichormus variabilis (strain ATCC 29413 / PCC 7937) (Anabaena variabilis): gpmI, 2,3-bisphosphoglycerate-independent phosphoglycerate mutase (Q3MF89; by sequence model)
- Tropheryma whipplei (strain TW08/27) (Whipple's bacillus): gpmA, 2,3-bisphosphoglycerate-dependent phosphoglycerate mutase (Q83HD5; by sequence model)
- Tropheryma whipplei (strain Twist) (Whipple's bacillus): gpmA, 2,3-bisphosphoglycerate-dependent phosphoglycerate mutase (Q83FQ7; by sequence model)
- Ureaplasma parvum serovar 3 (strain ATCC 27815 / 27 / NCTC 11736): gpmI, 2,3-bisphosphoglycerate-independent phosphoglycerate mutase (B1AIH0; by sequence model)
- Ureaplasma parvum serovar 3 (strain ATCC 700970): gpmI, 2,3-bisphosphoglycerate-independent phosphoglycerate mutase (Q9PQW1; by sequence model)
- Ureaplasma urealyticum serovar 10 (strain ATCC 33699 / Western): gpmI, 2,3-bisphosphoglycerate-independent phosphoglycerate mutase (B5ZAY8; by sequence model)
- Variovorax paradoxus (strain S110): gpmA, 2,3-bisphosphoglycerate-dependent phosphoglycerate mutase (C5CWV9; by sequence model)
- Verminephrobacter eiseniae (strain EF01-2): gpmA, 2,3-bisphosphoglycerate-dependent phosphoglycerate mutase (A1WDX2; by sequence model)
- Vesicomyosocius okutanii subsp. Calyptogena okutanii (strain HA): gpmI, 2,3-bisphosphoglycerate-independent phosphoglycerate mutase (A5CVF0; by sequence model)
- Vibrio atlanticus (strain LGP32) (Vibrio splendidus (strain Mel32)): gpmI, 2,3-bisphosphoglycerate-independent phosphoglycerate mutase (B7VHQ4; by sequence model)
- Vibrio campbellii (strain ATCC BAA-1116): gpmI, 2,3-bisphosphoglycerate-independent phosphoglycerate mutase (A7MX70; by sequence model)
- Vibrio cholerae serotype O1 (strain ATCC 39315 / El Tor Inaba N16961): gpmI, 2,3-bisphosphoglycerate-independent phosphoglycerate mutase (Q9KV22; by sequence model)
- Vibrio cholerae serotype O1 (strain ATCC 39541 / Classical Ogawa 395 / O395): gpmI, 2,3-bisphosphoglycerate-independent phosphoglycerate mutase (A5F3N4; by sequence model)
- Vibrio cholerae serotype O1 (strain M66-2): gpmI, 2,3-bisphosphoglycerate-independent phosphoglycerate mutase (C3LR68; by sequence model)
- Vibrio parahaemolyticus serotype O3:K6 (strain RIMD 2210633): gpmI, 2,3-bisphosphoglycerate-independent phosphoglycerate mutase (Q87KZ5; by sequence model)
- Vibrio vulnificus (strain CMCP6): gpmI, 2,3-bisphosphoglycerate-independent phosphoglycerate mutase (Q8DCW1; by sequence model)
- Vibrio vulnificus (strain YJ016): gpmI, 2,3-bisphosphoglycerate-independent phosphoglycerate mutase (Q7MGZ2; by sequence model)
- Wigglesworthia glossinidia brevipalpis: gpmA, 2,3-bisphosphoglycerate-dependent phosphoglycerate mutase (Q8D2Y4; by sequence model)
- Wolbachia pipientis wMel: gpmI, 2,3-bisphosphoglycerate-independent phosphoglycerate mutase (Q73GR4; by sequence model)
- Wolbachia sp. subsp. Brugia malayi (strain TRS): gpmI, 2,3-bisphosphoglycerate-independent phosphoglycerate mutase (Q5GSN3; by sequence model)
- Wolinella succinogenes (strain ATCC 29543 / DSM 1740 / CCUG 13145 / JCM 31913 / LMG 7466 / NCTC 11488 / FDC 602W) (Vibrio succinogenes): gpmI, 2,3-bisphosphoglycerate-independent phosphoglycerate mutase (Q7M7W9; by sequence model)
- Xanthobacter versatilis: gpmA, 2,3-bisphosphoglycerate-dependent phosphoglycerate mutase (A7IC75; by sequence model)
- Xanthomonas campestris pv. campestris (strain 8004): gpmA, 2,3-bisphosphoglycerate-dependent phosphoglycerate mutase (Q4UWV1; by sequence model)
- Xanthomonas campestris pv. campestris (strain ATCC 33913 / DSM 3586 / NCPPB 528 / LMG 568 / P 25): gpmA, 2,3-bisphosphoglycerate-dependent phosphoglycerate mutase (Q8P7A1; by sequence model)
- Xanthomonas campestris pv. campestris (strain B100): gpmA, 2,3-bisphosphoglycerate-dependent phosphoglycerate mutase (B0RQR7; by sequence model)
- Xanthomonas citri pv. citri (strain 306): gpmA, 2,3-bisphosphoglycerate-dependent phosphoglycerate mutase (Q8PIM1; by sequence model)
- Xanthomonas euvesicatoria pv. vesicatoria (strain 85-10) (Xanthomonas campestris pv. vesicatoria): gpmA, 2,3-bisphosphoglycerate-dependent phosphoglycerate mutase (Q3BR53; by sequence model)
- Xanthomonas oryzae pv. oryzae (strain KACC10331 / KXO85): gpmA, 2,3-bisphosphoglycerate-dependent phosphoglycerate mutase (Q5H2V7; by sequence model)
- Xanthomonas oryzae pv. oryzae (strain MAFF 311018): gpmA, 2,3-bisphosphoglycerate-dependent phosphoglycerate mutase (Q2P5R0; by sequence model)
- Xanthomonas oryzae pv. oryzae (strain PXO99A): gpmA, 2,3-bisphosphoglycerate-dependent phosphoglycerate mutase (B2SRM8; by sequence model)
- Xylella fastidiosa (strain 9a5c): gpmA, 2,3-bisphosphoglycerate-dependent phosphoglycerate mutase (Q9PC88; by sequence model)
- Xylella fastidiosa (strain M12): gpmA, 2,3-bisphosphoglycerate-dependent phosphoglycerate mutase (B0U2F2; by sequence model)
- Xylella fastidiosa (strain M23): gpmA, 2,3-bisphosphoglycerate-dependent phosphoglycerate mutase (B2I4U0; by sequence model)
- Xylella fastidiosa (strain Temecula1 / ATCC 700964): gpmA, 2,3-bisphosphoglycerate-dependent phosphoglycerate mutase (Q87CZ1; by sequence model)
- Yersinia enterocolitica serotype O:8 / biotype 1B (strain NCTC 13174 / 8081): gpmI, 2,3-bisphosphoglycerate-independent phosphoglycerate mutase (A1JHY1; by sequence model); gpmB, Probable phosphoglycerate mutase GpmB (A1JJB8; by sequence model); gpmA, 2,3-bisphosphoglycerate-dependent phosphoglycerate mutase (A1JRT1; by sequence model)
- Yersinia pestis: gpmA, 2,3-bisphosphoglycerate-dependent phosphoglycerate mutase (Q8ZGY5; by sequence model); gpmB, Probable phosphoglycerate mutase GpmB (Q8ZIP0; by sequence model); gpmI, 2,3-bisphosphoglycerate-independent phosphoglycerate mutase (Q8ZJN0; by sequence model)
- Yersinia pestis (strain Pestoides F): gpmA, 2,3-bisphosphoglycerate-dependent phosphoglycerate mutase (A4TNS2; by sequence model); gpmB, Probable phosphoglycerate mutase GpmB (A4TQH5; by sequence model); gpmI, 2,3-bisphosphoglycerate-independent phosphoglycerate mutase (A4TSC2; by sequence model)
- Yersinia pestis bv. Antiqua (strain Angola): gpmB, Probable phosphoglycerate mutase GpmB (A9R032; by sequence model); gpmA, 2,3-bisphosphoglycerate-dependent phosphoglycerate mutase (A9R3B3; by sequence model)
- Yersinia pestis bv. Antiqua (strain Antiqua): gpmB, Probable phosphoglycerate mutase GpmB (Q1C0L5; by sequence model); gpmI, 2,3-bisphosphoglycerate-independent phosphoglycerate mutase (Q1C282; by sequence model); gpmA, 2,3-bisphosphoglycerate-dependent phosphoglycerate mutase (Q1C964; by sequence model)
- Yersinia pestis bv. Antiqua (strain Nepal516): gpmI, 2,3-bisphosphoglycerate-independent phosphoglycerate mutase (Q1CD17; by sequence model); gpmA, 2,3-bisphosphoglycerate-dependent phosphoglycerate mutase (Q1CFN6; by sequence model); gpmB, Probable phosphoglycerate mutase GpmB (Q1CMX2; by sequence model)
- Yersinia pseudotuberculosis serotype I (strain IP32953): gpmA, 2,3-bisphosphoglycerate-dependent phosphoglycerate mutase (Q66D83; by sequence model); gpmB, Probable phosphoglycerate mutase GpmB (Q66EU3; by sequence model); gpmI, 2,3-bisphosphoglycerate-independent phosphoglycerate mutase (Q66GC2; by sequence model)
- Yersinia pseudotuberculosis serotype IB (strain PB1/+): gpmB, Probable phosphoglycerate mutase GpmB (B2K3K5; by sequence model); gpmA, 2,3-bisphosphoglycerate-dependent phosphoglycerate mutase (B2K8R3; by sequence model)
- Yersinia pseudotuberculosis serotype O:1b (strain IP 31758): gpmI, 2,3-bisphosphoglycerate-independent phosphoglycerate mutase (A7FCU8; by sequence model); gpmA, 2,3-bisphosphoglycerate-dependent phosphoglycerate mutase (A7FKP6; by sequence model); gpmB, Probable phosphoglycerate mutase GpmB (A7FMF8; by sequence model)
- Yersinia pseudotuberculosis serotype O:3 (strain YPIII): gpmB, Probable phosphoglycerate mutase GpmB (B1JL20; by sequence model); gpmA, 2,3-bisphosphoglycerate-dependent phosphoglycerate mutase (B1JSU1; by sequence model)
- Zea mays (Maize): 2,3-bisphosphoglycerate-independent phosphoglycerate mutase (P30792)
- Zymomonas mobilis subsp. mobilis (strain ATCC 31821 / ZM4 / CP4): gpmA, 2,3-bisphosphoglycerate-dependent phosphoglycerate mutase (P30798; by sequence model)

Literature: PMID:22355692, PMID:1386023, PMID:21045285, PMID:10437801
